A KEGG ortholog group

The ortholog described above: difficidin synthase DfnI
KEGG ortholog K25854
Symbol: dfnI
